Reaction: UDPglucuronate + Imipramine <-> UDP + Imipramine beta-D-glucuronide (SABIO-RK)

Homo sapiens: glucuronosyltransferase (EC 2.4.1.17), UGT1A4 (P22310). Source: UDP-glucuronosyltransferase 1A4 polymorphisms in a Japanese population and kinetics of clozapine glucuronidation (PMID 15708967).
  - UDPglucuronate + Imipramine => Imipramine beta-D-glucuronide + UDP; tissue liver; rate law Michaelis-Menten; recombinant; pH 8.4, 37 °C; concentration(unknown compound) 1 to 1.5 mg/ml, concentration(UDPglucuronate) 0.0005 M, Vmax 1.455e-08 mol s^-1 g^-1, Km(Imipramine) 0.001442 M, concentration(Imipramine) 0 to 0.0005 M
  - Imipramine + UDPglucuronate => Imipramine beta-D-glucuronide + UDP; tissue liver